EC 2.7.1.20: adenosine kinase (BRENDA) (part 6 of 7)
Reaction: ATP + adenosine = ADP + AMP

Butini, S.; Gemma, S.; Brindisi, M.; Borrelli, G.; Lossani, A.; Ponte, A.M.; Torti, A.; Maga, G.; Marinelli, L.; La Pietra, V.; Fiorini, I.; Lamponi, S.; Campiani, G.; Zisterer, D.M.; Nathwani, S.M.; Sartini, S.; La Motta, C.; Da Settimo, F.; Novellino, E.; Focher, F. Non-nucleoside inhibitors of human adenosine kinase: synthesis, molecular modeling, and biological studies (2011), J. Med. Chem., 54, 1401-1420.
Organisms: Homo sapiens
Substrates and products: ATP + adenosine -> ADP + AMP
Inhibitors (-): (+)-6-ethyl-6-[4-[(2,6-dichlorophenylthio)methyl]phenyl]-6,7-dihydrobenzo[b]pyrrolo[1,2-d][1,4]oxazepin-7-one; (+/-)-6-ethyl-6-[4-[(2,3,5,6-tetrafluorophenylthio)methyl]-phenyl]-6,7-dihydrobenzo[b]pyrrolo[1,2-d][1,4]oxazepin-7-one; (+/-)-6-ethyl-6-[4-[(2,3-dichlorophenylthio)methyl]phenyl]-6,7-dihydrobenzo[b]pyrrolo[1,2-d][1,4]oxazepin-7-one; (+/-)-6-ethyl-6-[4-[(2,4-dichlorophenylthio)methyl]phenyl]-6,7-dihydrobenzo[b]pyrrolo[1,2-d][1,4]oxazepin-7-one; (+/-)-6-ethyl-6-[4-[(2,4-difluorophenylthio)methyl]phenyl]-6,7-dihydrobenzo[b]pyrrolo[1,2-d][1,4]oxazepin-7-one; (+/-)-6-ethyl-6-[4-[(2,5-dichlorophenylthio)methyl]phenyl]-6,7-dihydrobenzo[b]pyrrolo[1,2-d][1,4]oxazepin-7-one; (+/-)-6-ethyl-6-[4-[(2,5-dimethoxyphenylthio)methyl]phenyl]-6,7-dihydrobenzo[b]pyrrolo[1,2-d][1,4]oxazepin-7-one; (+/-)-6-ethyl-6-[4-[(2,6-dichlorophenylthio)methyl]phenyl]-6,7-dihydrobenzo[b]pyrrolo[1,2-d][1,4]oxazepin-7-one; (+/-)-6-ethyl-6-[4-[(2-chloro-4-fluorophenylthio)methyl]-phenyl]-6,7-dihydrobenzo[b]pyrrolo[1,2-d][1,4]oxazepin-7-one; (+/-)-6-ethyl-6-[4-[(2-chloro-4-iodophenyloxy)methyl]phenyl]-6,7-dihydrobenzo[b]pyrrolo[1,2-d][1,4]oxazepin-7-one; (+/-)-6-ethyl-6-[4-[(2-chloro-4-iodophenylthio)methyl]-phenyl]-6,7-dihydrobenzo[b]pyrrolo[1,2-d][1,4]oxazepin-7-one; (+/-)-6-ethyl-6-[4-[(2-chlorophenylthio)methyl]phenyl]-6,7-dihydrobenzo[b]pyrrolo[1,2-d][1,4]oxazepin-7-one (6.5% inhibition at 0.015 mM); (+/-)-6-ethyl-6-[4-[(2-chlorophenylthio)methyl]phenyl]-6,7-dihydrobenzo[b]pyrrolo[1,2-d][1,4]thiazepin-7-one; (+/-)-6-ethyl-6-[4-[(2-fluorophenylthio)methyl]phenyl]-6,7-dihydrobenzo[b]pyrrolo[1,2-d][1,4]oxazepin-7-one; (+/-)-6-ethyl-6-[4-[(2-imidazolylthio)methyl]phenyl]-6,7-dihydrobenzo[b]pyrrolo[1,2-d][1,4]oxazepin-7-one; (+/-)-6-ethyl-6-[4-[(2-methyl-6-chlorophenylthio)methyl]-phenyl]-6,7-dihydrobenzo[b]pyrrolo[1,2-d][1,4]oxazepin-7-one; (+/-)-6-ethyl-6-[4-[(2-pyrazylthio)methyl]phenyl]-6,7-dihydrobenzo[b]pyrrolo[1,2-d][1,4]oxazepin-7-one; (+/-)-6-ethyl-6-[4-[(2-pyridylthio)methyl]phenyl]-6,7-dihydrobenzo[b]pyrrolo[1,2-d][1,4]oxazepin-7-one; (+/-)-6-ethyl-6-[4-[(2-pyrimidylthio)methyl]phenyl]-6,7-dihydrobenzo[b]pyrrolo[1,2-d][1,4]oxazepin-7-one; (+/-)-6-ethyl-6-[4-[(3,4-dichlorophenylthio)methyl]phenyl]-6,7-dihydrobenzo[b]pyrrolo[1,2-d][1,4]oxazepin-7-one; (+/-)-6-ethyl-6-[4-[(3-chloro-4-fluorophenylthio)methyl]-phenyl]-6,7-dihydrobenzo[b]pyrrolo[1,2-d][1,4]oxazepin-7-one; (+/-)-6-ethyl-6-[4-[(3-chlorophenylthio)methyl]phenyl]-6,7-dihydrobenzo[b]pyrrolo[1,2-d][1,4]oxazepin-7-one; (+/-)-6-ethyl-6-[4-[(3-fluorophenylthio)methyl]phenyl]-6,7-dihydrobenzo[b]pyrrolo[1,2-d][1,4]oxazepin-7-one; (+/-)-6-ethyl-6-[4-[(3-methoxyphenylthio)methyl]phenyl]-6,7-dihydrobenzo[b]pyrrolo[1,2-d][1,4]oxazepin-7-one; (+/-)-6-ethyl-6-[4-[(3-methylphenylthio)methyl]phenyl]-6,7-dihydrobenzo[b]pyrrolo[1,2-d][1,4]oxazepin-7-one; (+/-)-6-ethyl-6-[4-[(3-trifluoromethoxyphenylthio)methyl]-phenyl]-6,7-dihydrobenzo[b]pyrrolo [1,2-d][1,4]oxazepin-7-one; (+/-)-6-ethyl-6-[4-[(3-trifluoromethylphenylthio)methyl]-phenyl]-6,7-dihydrobenzo[b]pyrrolo[1,2-d][1,4]oxazepin-7-one; (+/-)-6-ethyl-6-[4-[(4-bromophenylthio)methyl]phenyl]-6,7-dihydrobenzo[b]pyrrolo[1,2-d][1,4]oxazepin-7-one; (+/-)-6-ethyl-6-[4-[(4-ethynylphenylthio)methyl]phenyl]-6,7-dihydrobenzo[b]pyrrolo[1,2-d][1,4]oxazepin-7-one (16% inhibition at 0.015 mM); (+/-)-6-ethyl-6-[4-[(4-fluorophenylthio)methyl]phenyl]-6,7-dihydrobenzo[b]pyrrolo[1,2-d][1,4]oxazepin-7-one (13% inhibition at 0.015 mM); (+/-)-6-ethyl-6-[4-[(4-iodophenylthio)methyl]phenyl]-6,7-dihydrobenzo[b]pyrrolo[1,2-d][1,4]oxazepin-7-one; (+/-)-6-ethyl-6-[4-[(4-iodophenylthio)methyl]phenyl]-6,7-dihydrobenzo[b]pyrrolo[1,2-d][1,4]thiazepin-7-one; (+/-)-6-ethyl-6-[4-[(4-methoxyphenylthio)methyl]phenyl]-6,7-dihydrobenzo[b]pyrrolo[1,2-d][1,4]oxazepin-7-one; (+/-)-6-ethyl-6-[4-[(4-nitrophenylthio)methyl]phenyl]-6,7-dihydrobenzo[b]pyrrolo[1,2-d][1,4]oxazepin-7-one; (+/-)-6-ethyl-6-[4-[(4-trifluoromethoxyphenylthio)methyl]-phenyl]-6,7-dihydrobenzo[b]pyrrolo[1,2-d][1,4]oxazepin-7-one
Inhibitors (-): (+/-)-6-ethyl-6-[4-[(phenylthio)methyl]phenyl]-6,7-dihydrobenzo[b]pyrrolo[1,2-d][1,4]oxazepin-7-one (15% inhibition at 0.015 mM); (+/-)-6-ethyl-6-[4-[3-(2-diethylaminoethyl)phenoxymethyl]-phenyl]-6,7-dihydrobenzo[b]pyrrolo[1,2-d][1,4]oxazepin-7-one; (+/-)-6-ethyl-6-[4-[3-(2-hydroxye)thylphenoxymethyl]phenyl]-6,7-dihydrobenzo[b]pyrrolo[1,2-d][1,4]oxazepin-7-one; (+/-)-6-ethyl-6-[4-[3-(2-pyrrolidin-1-ylethyl)phenoxymethyl]-phenyl]-6,7-dihydrobenzo[b]pyrrolo[1,2-d][1,4]oxazepin-7-one; (+/-)-6-ethyl-6-[4-[[4-[2-(trimethylsilyl)ethynyl]phenylthio]-methyl]phenyl]-6,7-dihydrobenzo[b]pyrrolo[1,2-d][1,4]oxazepin-7-one; (+/-)-6-ethyl-6-[4-[[4-[2-(trimethylsilyl)ethynyl]phenylthio]-methyl]phenyl]-6,7-dihydrobenzo[b]pyrrolo[1,2-d][1,4]thiazepin-7-one; (+/-)-6-[4-[(2-chlorophenylthio)methyl]phenyl]-6,7-dihydrobenzo[b]pyrrolo[1,2-d][1,4]oxazepin-7-one; (+/-)-6-[4-[(3-trifluoromethylphenylthio)methyl]phenyl]-6,7-dihydrobenzo[b]pyrrolo[1,2-d][1,4]oxazepin-7-one; (+/-)-6-[4-[(phenylthio)methyl]phenyl]-6,7-dihydrobenzo-[b]pyrrolo[1,2-d][1,4]oxazepin-7-one; (-)-6-ethyl-6-[4-[(2,6-dichlorophenylthio)methyl]phenyl]-6,7-dihydrobenzo[b]pyrrolo[1,2-d][1,4]oxazepin-7-one; 10-(dimethylamino)-6-phenylpyrrolo[2,1-d][1,5]benzothiazepin-7(6H)-one; 6-ethyl-6-(3-methylphenyl)pyrrolo[2,1-d][1,5]benzoxazepin-7(6H)-one; 6-ethyl-6-(4-methylphenyl)pyrrolo[2,1-d][1,5]benzoxazepin-7(6H)-one; 6-ethyl-6-phenylpyrrolo[2,1-d][1,5]benzoxazepin-7(6H)-one; 6-phenyl-6,7-dihydropyrrolo[2,1-d][1,5]benzothiazepin-7-yl acetate; 6-phenyl-6,7-dihydropyrrolo[2,1-d][1,5]benzoxazepin-7-yl acetate; 6-phenylpyrrolo[2,1-d][1,5]benzothiazepin-7(6H)-one; 6-phenylpyrrolo[2,1-d][1,5]benzoxazepin-7(6H)-one
IC50: 0.001 mM for (+/-)-6-ethyl-6-[4-[(2-chlorophenylthio)methyl]phenyl]-6,7-dihydrobenzo[b]pyrrolo[1,2-d][1,4]oxazepin-7-one (at pH 7.5 and 37°C); 0.001 mM for (+/-)-6-ethyl-6-[4-[(4-fluorophenylthio)methyl]phenyl]-6,7-dihydrobenzo[b]pyrrolo[1,2-d][1,4]oxazepin-7-one (at pH 7.5 and 37°C); 0.0012 mM for (+/-)-6-ethyl-6-[4-[(phenylthio)methyl]phenyl]-6,7-dihydrobenzo[b]pyrrolo[1,2-d][1,4]oxazepin-7-one (at pH 7.5 and 37°C); 0.0012 mM for (+/-)-6-ethyl-6-[4-[(2-chloro-4-iodophenyloxy)methyl]phenyl]-6,7-dihydrobenzo[b]pyrrolo[1,2-d][1,4]oxazepin-7-one (at pH 7.5 and 37°C); 0.002 mM for (+/-)-6-ethyl-6-[4-[(4-bromophenylthio)methyl]phenyl]-6,7-dihydrobenzo[b]pyrrolo[1,2-d][1,4]oxazepin-7-one (at pH 7.5 and 37°C); 0.002 mM for (+/-)-6-ethyl-6-[4-[(2-chloro-4-iodophenylthio)methyl]-phenyl]-6,7-dihydrobenzo[b]pyrrolo[1,2-d][1,4]oxazepin-7-one (at pH 7.5 and 37°C); 0.002 mM for (+/-)-6-ethyl-6-[4-[[4-[2-(trimethylsilyl)ethynyl]phenylthio]-methyl]phenyl]-6,7-dihydrobenzo[b]pyrrolo[1,2-d][1,4]thiazepin-7-one (at pH 7.5 and 37°C); 0.0022 mM for (+/-)-6-ethyl-6-[4-[(4-iodophenylthio)methyl]phenyl]-6,7-dihydrobenzo[b]pyrrolo[1,2-d][1,4]thiazepin-7-one (at pH 7.5 and 37°C); 0.0025 mM for (+/-)-6-ethyl-6-[4-[(3-trifluoromethylphenylthio)methyl]-phenyl]-6,7-dihydrobenzo[b]pyrrolo[1,2-d][1,4]oxazepin-7-one (at pH 7.5 and 37°C); 0.0025 mM for (+/-)-6-ethyl-6-[4-[(4-iodophenylthio)methyl]phenyl]-6,7-dihydrobenzo[b]pyrrolo[1,2-d][1,4]oxazepin-7-one (at pH 7.5 and 37°C); 0.0025 mM for (+/-)-6-ethyl-6-[4-[(2-chloro-4-fluorophenylthio)methyl]-phenyl]-6,7-dihydrobenzo[b]pyrrolo[1,2-d][1,4]oxazepin-7-one (at pH 7.5 and 37°C); 0.003 mM for (+/-)-6-ethyl-6-[4-[(2-methyl-6-chlorophenylthio)methyl]-phenyl]-6,7-dihydrobenzo[b]pyrrolo[1,2-d][1,4]oxazepin-7-one (at pH 7.5 and 37°C); 0.003 mM for (+/-)-6-ethyl-6-[4-[(2,3-dichlorophenylthio)methyl]phenyl]-6,7-dihydrobenzo[b]pyrrolo[1,2-d][1,4]oxazepin-7-one (at pH 7.5 and 37°C); 0.0032 mM for (+/-)-6-ethyl-6-[4-[(3-trifluoromethoxyphenylthio)methyl]-phenyl]-6,7-dihydrobenzo[b]pyrrolo [1,2-d][1,4]oxazepin-7-one (at pH 7.5 and 37°C); 0.0035 mM for (+/-)-6-ethyl-6-[4-[(3-chlorophenylthio)methyl]phenyl]-6,7-dihydrobenzo[b]pyrrolo[1,2-d][1,4]oxazepin-7-one (at pH 7.5 and 37°C); 0.0035 mM for (+/-)-6-ethyl-6-[4-[(2-imidazolylthio)methyl]phenyl]-6,7-dihydrobenzo[b]pyrrolo[1,2-d][1,4]oxazepin-7-one (at pH 7.5 and 37°C); 0.004 mM for (+/-)-6-ethyl-6-[4-[(3-fluorophenylthio)methyl]phenyl]-6,7-dihydrobenzo[b]pyrrolo[1,2-d][1,4]oxazepin-7-one (at pH 7.5 and 37°C); 0.004 mM for (+/-)-6-[4-[(phenylthio)methyl]phenyl]-6,7-dihydrobenzo-[b]pyrrolo[1,2-d][1,4]oxazepin-7-one (at pH 7.5 and 37°C); 0.0044 mM for (+/-)-6-[4-[(2-chlorophenylthio)methyl]phenyl]-6,7-dihydrobenzo[b]pyrrolo[1,2-d][1,4]oxazepin-7-one (at pH 7.5 and 37°C); 0.0045 mM for (+/-)-6-ethyl-6-[4-[(2-fluorophenylthio)methyl]phenyl]-6,7-dihydrobenzo[b]pyrrolo[1,2-d][1,4]oxazepin-7-one (at pH 7.5 and 37°C); 0.0045 mM for (+/-)-6-ethyl-6-[4-[(2-pyridylthio)methyl]phenyl]-6,7-dihydrobenzo[b]pyrrolo[1,2-d][1,4]oxazepin-7-one (at pH 7.5 and 37°C); 0.005 mM for (+/-)-6-ethyl-6-[4-[(2-chlorophenylthio)methyl]phenyl]-6,7-dihydrobenzo[b]pyrrolo[1,2-d][1,4]thiazepin-7-one (at pH 7.5 and 37°C); 0.0062 mM for (+/-)-6-ethyl-6-[4-[(4-nitrophenylthio)methyl]phenyl]-6,7-dihydrobenzo[b]pyrrolo[1,2-d][1,4]oxazepin-7-one (at pH 7.5 and 37°C); 0.0067 mM for (+/-)-6-ethyl-6-[4-[(4-trifluoromethoxyphenylthio)methyl]-phenyl]-6,7-dihydrobenzo[b]pyrrolo[1,2-d][1,4]oxazepin-7-one (at pH 7.5 and 37°C); 0.007 mM for (+/-)-6-ethyl-6-[4-[(2-pyrazylthio)methyl]phenyl]-6,7-dihydrobenzo[b]pyrrolo[1,2-d][1,4]oxazepin-7-one (at pH 7.5 and 37°C); 0.007 mM for (+/-)-6-ethyl-6-[4-[(2-pyrimidylthio)methyl]phenyl]-6,7-dihydrobenzo[b]pyrrolo[1,2-d][1,4]oxazepin-7-one (at pH 7.5 and 37°C); 0.0075 mM for (+)-6-ethyl-6-[4-[(2,6-dichlorophenylthio)methyl]phenyl]-6,7-dihydrobenzo[b]pyrrolo[1,2-d][1,4]oxazepin-7-one (at pH 7.5 and 37°C); 0.008 mM for (+/-)-6-ethyl-6-[4-[(2,3,5,6-tetrafluorophenylthio)methyl]-phenyl]-6,7-dihydrobenzo[b]pyrrolo[1,2-d][1,4]oxazepin-7-one (at pH 7.5 and 37°C)
IC50: 0.008 mM for (+/-)-6-ethyl-6-[4-[3-(2-hydroxye)thylphenoxymethyl]phenyl]-6,7-dihydrobenzo[b]pyrrolo[1,2-d][1,4]oxazepin-7-one (at pH 7.5 and 37°C); 0.009 mM for (+/-)-6-[4-[(3-trifluoromethylphenylthio)methyl]phenyl]-6,7-dihydrobenzo[b]pyrrolo[1,2-d][1,4]oxazepin-7-one (at pH 7.5 and 37°C); 0.01 mM for (+/-)-6-ethyl-6-[4-[[4-[2-(trimethylsilyl)ethynyl]phenylthio]-methyl]phenyl]-6,7-dihydrobenzo[b]pyrrolo[1,2-d][1,4]oxazepin-7-one (at pH 7.5 and 37°C); 0.01 mM for (+/-)-6-ethyl-6-[4-[(3,4-dichlorophenylthio)methyl]phenyl]-6,7-dihydrobenzo[b]pyrrolo[1,2-d][1,4]oxazepin-7-one (at pH 7.5 and 37°C); 0.01 mM for (+/-)-6-ethyl-6-[4-[(2,4-difluorophenylthio)methyl]phenyl]-6,7-dihydrobenzo[b]pyrrolo[1,2-d][1,4]oxazepin-7-one (at pH 7.5 and 37°C); 0.011 mM for (+/-)-6-ethyl-6-[4-[(3-chloro-4-fluorophenylthio)methyl]-phenyl]-6,7-dihydrobenzo[b]pyrrolo[1,2-d][1,4]oxazepin-7-one (at pH 7.5 and 37°C); 0.0125 mM for (+/-)-6-ethyl-6-[4-[(3-methoxyphenylthio)methyl]phenyl]-6,7-dihydrobenzo[b]pyrrolo[1,2-d][1,4]oxazepin-7-one (at pH 7.5 and 37°C); 0.014 mM for (+/-)-6-ethyl-6-[4-[(4-methoxyphenylthio)methyl]phenyl]-6,7-dihydrobenzo[b]pyrrolo[1,2-d][1,4]oxazepin-7-one (at pH 7.5 and 37°C); 0.014 mM for (+/-)-6-ethyl-6-[4-[(2,5-dichlorophenylthio)methyl]phenyl]-6,7-dihydrobenzo[b]pyrrolo[1,2-d][1,4]oxazepin-7-one (at pH 7.5 and 37°C); 0.015 mM for (+/-)-6-ethyl-6-[4-[(4-ethynylphenylthio)methyl]phenyl]-6,7-dihydrobenzo[b]pyrrolo[1,2-d][1,4]oxazepin-7-one (at pH 7.5 and 37°C); 0.02 mM for (+/-)-6-ethyl-6-[4-[(2,6-dichlorophenylthio)methyl]phenyl]-6,7-dihydrobenzo[b]pyrrolo[1,2-d][1,4]oxazepin-7-one (at pH 7.5 and 37°C); 0.0214 mM for (+/-)-6-ethyl-6-[4-[(3-methylphenylthio)methyl]phenyl]-6,7-dihydrobenzo[b]pyrrolo[1,2-d][1,4]oxazepin-7-one (at pH 7.5 and 37°C); 0.0225 mM for (+/-)-6-ethyl-6-[4-[(2,4-dichlorophenylthio)methyl]phenyl]-6,7-dihydrobenzo[b]pyrrolo[1,2-d][1,4]oxazepin-7-one (at pH 7.5 and 37°C); 0.035 mM for (+/-)-6-ethyl-6-[4-[(2,5-dimethoxyphenylthio)methyl]phenyl]-6,7-dihydrobenzo[b]pyrrolo[1,2-d][1,4]oxazepin-7-one (at pH 7.5 and 37°C); 0.04 mM for (-)-6-ethyl-6-[4-[(2,6-dichlorophenylthio)methyl]phenyl]-6,7-dihydrobenzo[b]pyrrolo[1,2-d][1,4]oxazepin-7-one (at pH 7.5 and 37°C); 0.08 mM for 6-ethyl-6-(4-methylphenyl)pyrrolo[2,1-d][1,5]benzoxazepin-7(6H)-one (at pH 7.5 and 37°C); 0.085 mM for 6-ethyl-6-phenylpyrrolo[2,1-d][1,5]benzoxazepin-7(6H)-one (at pH 7.5 and 37°C); 0.1 mM for 6-phenylpyrrolo[2,1-d][1,5]benzoxazepin-7(6H)-one (at pH 7.5 and 37°C); 0.13 mM for 6-phenylpyrrolo[2,1-d][1,5]benzothiazepin-7(6H)-one (at pH 7.5 and 37°C); 0.15 mM for (+/-)-6-ethyl-6-[4-[3-(2-pyrrolidin-1-ylethyl)phenoxymethyl]-phenyl]-6,7-dihydrobenzo[b]pyrrolo[1,2-d][1,4]oxazepin-7-one (at pH 7.5 and 37°C); 0.15 mM for 6-ethyl-6-(3-methylphenyl)pyrrolo[2,1-d][1,5]benzoxazepin-7(6H)-one (at pH 7.5 and 37°C); 0.2 mM for (+/-)-6-ethyl-6-[4-[3-(2-diethylaminoethyl)phenoxymethyl]-phenyl]-6,7-dihydrobenzo[b]pyrrolo[1,2-d][1,4]oxazepin-7-one (at pH 7.5 and 37°C); 1 mM for 10-(dimethylamino)-6-phenylpyrrolo[2,1-d][1,5]benzothiazepin-7(6H)-one (IC50 above 1 mM, at pH 7.5 and 37°C)
KM: 0.0004 mM for adenosine (at pH 7.5 and 37°C)
kcat: 0.5 s-1 for adenosine (at pH 7.5 and 37°C)
kcat/KM: 1250 mM-1 s-1 for adenosine (at pH 7.5 and 37°C)
Source tissue: fibroblast cell line (Cen3tel cell); HeLa-S3 cell; HL-60 cell
Subunits: x * 46000, SDS-PAGE
Molecular weight: 46000 Da (x * 46000, SDS-PAGE)
Cloning: expressed in Escherichia coli DH5alpha cells
Purification: Ni-NTA column chromatography

Schoor, S.; Farrow, S.; Blaschke, H.; Lee, S.; Perry, G.; von Schwartzenberg, K.; Emery, N.; Moffatt, B. Adenosine kinase contributes to cytokinin interconversion in Arabidopsis (2011), Plant Physiol., 157, 659-672.
Organisms: Arabidopsis thaliana
Protein: ecotype Columbia
Substrates and products: ATP + adenosine -> ADP + AMP
Function: malfunction (silencing of adenosine kinase leads to impaired root growth, small, crinkled rosette leaves, and reduced apical dominance. ADK-deficient tissues exhibit increased Arabidopsis Response Regulator5 and Arabidopsis Response Regulator7 expression); physiological function (adenosine kinase contributes to cytokinin homeostasis in vivo)
Source tissue: leaf
Names used: ADK

Kuettel, S.; Greenwald, J.; Kostrewa, D.; Ahmed, S.; Scapozza, L.; Perozzo, R. Crystal structures of T. b. rhodesiense adenosine kinase complexed with inhibitor and activator: implications for catalysis and hyperactivation (2011), PLoS Negl. Trop. Dis., 5, e1164.
Organisms: Trypanosoma brucei
Protein: Tb06.4M18.780;Tb927.6.2360 (Q584S0) (subsp. rhodesiense)
Substrates and products: ATP + adenosine -> ADP + AMP (ATP is the preferred phosphoryl donor)
Metals and ions: Mg2+ (required)
Activators (+): 3-(4-ethylphenyl)-5-(tetrahydro-2H-pyran-4-yl)-1H-pyrazole; 3-(4-phenoxyphenyl)-5-(tetrahydro-2H-pyran-4-yl)-1H-pyrazole; 4-[3-(4-chlorophenyl)-1H-pyrazol-5-yl]morpholine; 4-[5-(4-phenoxyphenyl)-2H-pyrazol-3-yl]morpholine (best activator); 4-[[3-(4-phenoxyphenyl)-1H-pyrazol-5-yl]methyl]morpholine
Inhibitors (-): P1,P5-di(adenosine-5')pentaphosphate
IC50: 0.0294 mM for P1,P5-di(adenosine-5')-pentaphosphate (pH and temperature not specified in the publication)
Thermal stability: 43 °C (the melting temperature of the apo-enzyme is at 43°C)
Crystal structure: in complex with the bisubstrate inhibitor P1,P5-di(adenosine-5')-pentaphosphate (at 16°C, in 0.2 M sodium acetate trihydrate, 0.1 M sodium cacodylate, pH 6.0, and 24% (w/v) polyethylene glycol 8000 (crystal form 1), or in 0.1 M tri-sodium citrate dihydrate, pH 5.6, 20% (v/v) isopropanol, and 20% (w/v) polytethylene glycol 4000 (crystal form 2)) and with the activator 4-[5-(4-phenoxyphenyl)-2H-pyrazol-3-yl]morpholine (at 4°C in 0.1 M Tris, pH 9.0 and 60% (v/v) 2-methyl-2,4-pentanediol), sitting drop vapor diffusion method
Names used: ATP:adenosine 5'-phosphotransferase

Timm, J.; Gonzalez-Pacanowska, D.; Wilson, K.S. Structures of adenosine kinase from Trypanosoma brucei brucei (2014), Acta crystallogr. Sect. F, 70, 34-39.
Organisms: Trypanosoma brucei brucei, Trypanosoma brucei brucei 927/4
Protein: Tb06.4M18.780;Tb927.6.2360 (Q584S0) [Trypanosoma brucei brucei, Trypanosoma brucei brucei 927/4]
Crystal structure: in its unliganded open conformation and complexed with adenosine and ADP in the closed conformation, to 2.6 A resolution [Trypanosoma brucei brucei]
Names used: Tb927.6.2360 [Trypanosoma brucei brucei]

Kar, R.; Ansari, M.; Suryadevara, P.; Sahoo, B.; Sahoo, G.; Dikhit, M.; Das, P. Computational elucidation of structural basis for ligand binding with Leishmania donovani adenosine kinase (2013), BioMed Res. Int., 2013, 609289.
Organisms: Leishmania donovani
Crystal structure: homology model and docking calculation reveal key active site residues Arg131 and Asp16 for ligand binding. Residue Phe168 in the active site provides stability to ligand-protein complex via aromatic-pi contacts

Savi, L.; Brindisi, M.; Alfano, G.; Butini, S.; La Pietra, V.; Novellino, E.; Marinelli, L.; Lossani, A.; Focher, F.; Cavella, C.; Campiani, G.; Gemma, S. Site-directed mutagenesis of key residues unveiled a novel allosteric site on human adenosine kinase for pyrrolobenzoxa(thia)zepinone non-nucleoside inhibitors (2016), Chem. Biol. Drug Des., 87, 112-120.
Organisms: Homo sapiens
Protein: ADK (P55263)
Substrates and products: ATP + adenosine -> ADP + AMP
Inhibitors (-): 6-(4-[[(2-chlorophenyl)sulfanyl]methyl]phenyl)-6-ethyl-6,7-dihydropyrrolo[2,1-d][1,5]benzoxazepine (binds to a putative allosteric site); 6-ethyl-6-[4-[(phenylsulfanyl)methyl]phenyl]-6,7-dihydropyrrolo[2,1-d][1,5]benzoxazepine (binds to a putative allosteric site); 6-[4-[(2-chloro-4-iodophenoxy)methyl]phenyl]-6-ethyl-6,7-dihydropyrrolo[2,1-d][1,5]benzoxazepine (binds to a putative allosteric site)
IC50: 0.0008 mM for 6-(4-[[(2-chlorophenyl)sulfanyl]methyl]phenyl)-6-ethyl-6,7-dihydropyrrolo[2,1-d][1,5]benzoxazepine (mutant Q78A, pH 7.5, 37°C); 0.001 mM for 6-(4-[[(2-chlorophenyl)sulfanyl]methyl]phenyl)-6-ethyl-6,7-dihydropyrrolo[2,1-d][1,5]benzoxazepine (wild-type, pH 7.5, 37°C); 0.0012 mM for 6-ethyl-6-[4-[(phenylsulfanyl)methyl]phenyl]-6,7-dihydropyrrolo[2,1-d][1,5]benzoxazepine (wild-type, pH 7.5, 37°C); 0.0012 mM for 6-[4-[(2-chloro-4-iodophenoxy)methyl]phenyl]-6-ethyl-6,7-dihydropyrrolo[2,1-d][1,5]benzoxazepine (wild-type, pH 7.5, 37°C); 0.002 mM for 6-ethyl-6-[4-[(phenylsulfanyl)methyl]phenyl]-6,7-dihydropyrrolo[2,1-d][1,5]benzoxazepine (mutant Q78A, pH 7.5, 37°C); 0.0023 mM for 6-[4-[(2-chloro-4-iodophenoxy)methyl]phenyl]-6-ethyl-6,7-dihydropyrrolo[2,1-d][1,5]benzoxazepine (mutant Q78A, pH 7.5, 37°C); 0.0026 mM for 6-ethyl-6-[4-[(phenylsulfanyl)methyl]phenyl]-6,7-dihydropyrrolo[2,1-d][1,5]benzoxazepine (mutant H107A, pH 7.5, 37°C); 0.003 mM for 6-(4-[[(2-chlorophenyl)sulfanyl]methyl]phenyl)-6-ethyl-6,7-dihydropyrrolo[2,1-d][1,5]benzoxazepine (mutant H107A, pH 7.5, 37°C); 0.0033 mM for 6-[4-[(2-chloro-4-iodophenoxy)methyl]phenyl]-6-ethyl-6,7-dihydropyrrolo[2,1-d][1,5]benzoxazepine (mutant H107A, pH 7.5, 37°C); 0.0035 mM for 6-ethyl-6-[4-[(phenylsulfanyl)methyl]phenyl]-6,7-dihydropyrrolo[2,1-d][1,5]benzoxazepine (mutant K341A, pH 7.5, 37°C); 0.0036 mM for 6-(4-[[(2-chlorophenyl)sulfanyl]methyl]phenyl)-6-ethyl-6,7-dihydropyrrolo[2,1-d][1,5]benzoxazepine (mutant Q74A, pH 7.5, 37°C); 0.0037 mM for 6-(4-[[(2-chlorophenyl)sulfanyl]methyl]phenyl)-6-ethyl-6,7-dihydropyrrolo[2,1-d][1,5]benzoxazepine (mutant K341A, pH 7.5, 37°C); 0.0064 mM for 6-ethyl-6-[4-[(phenylsulfanyl)methyl]phenyl]-6,7-dihydropyrrolo[2,1-d][1,5]benzoxazepine (mutant Q74A, pH 7.5, 37°C); 0.0118 mM for 6-ethyl-6-[4-[(phenylsulfanyl)methyl]phenyl]-6,7-dihydropyrrolo[2,1-d][1,5]benzoxazepine (mutant F338A, pH 7.5, 37°C); 0.0133 mM for 6-(4-[[(2-chlorophenyl)sulfanyl]methyl]phenyl)-6-ethyl-6,7-dihydropyrrolo[2,1-d][1,5]benzoxazepine (mutant F338A, pH 7.5, 37°C); 0.0198 mM for 6-[4-[(2-chloro-4-iodophenoxy)methyl]phenyl]-6-ethyl-6,7-dihydropyrrolo[2,1-d][1,5]benzoxazepine (mutant K341A, pH 7.5, 37°C); 0.0203 mM for 6-[4-[(2-chloro-4-iodophenoxy)methyl]phenyl]-6-ethyl-6,7-dihydropyrrolo[2,1-d][1,5]benzoxazepine (mutant Q74A, pH 7.5, 37°C); 0.061 mM for 6-[4-[(2-chloro-4-iodophenoxy)methyl]phenyl]-6-ethyl-6,7-dihydropyrrolo[2,1-d][1,5]benzoxazepine (mutant F338A, pH 7.5, 37°C)
KM: 0.00017 mM for adenosine (mutant K341A, pH 7.5, 37°C); 0.00036 mM for adenosine (mutant Q74A/F338A, pH 7.5, 37°C); 0.00039 mM for adenosine (mutant Q78A, pH 7.5, 37°C); 0.0004 mM for adenosine (wild-type, pH 7.5, 37°C); 0.00048 mM for adenosine (mutant Q74A, pH 7.5, 37°C); 0.00083 mM for adenosine (mutant F338A, pH 7.5, 37°C); 0.00166 mM for adenosine (mutant H107A, pH 7.5, 37°C)
kcat: 0.02 s-1 for adenosine (mutant Q74A/F338A, pH 7.5, 37°C); 0.05 s-1 for adenosine (mutant Q74A, pH 7.5, 37°C); 0.05 s-1 for adenosine (mutant Q78A, pH 7.5, 37°C); 0.08 s-1 for adenosine (mutant F338A, pH 7.5, 37°C); 0.22 s-1 for adenosine (mutant K341A, pH 7.5, 37°C); 0.35 s-1 for adenosine (mutant H107A, pH 7.5, 37°C); 0.5 s-1 for adenosine (wild-type, pH 7.5, 37°C)
kcat/KM: 50 mM-1 s-1 for adenosine (mutant Q74A/F338A, pH 7.5, 37°C); 100 mM-1 s-1 for adenosine (mutant F338A, pH 7.5, 37°C); 100 mM-1 s-1 for adenosine (mutant Q74A, pH 7.5, 37°C); 130 mM-1 s-1 for adenosine (mutant Q78A, pH 7.5, 37°C); 270 mM-1 s-1 for adenosine (mutant H107A, pH 7.5, 37°C); 1250 mM-1 s-1 for adenosine (wild-type, pH 7.5, 37°C); 1290 mM-1 s-1 for adenosine (mutant K341A, pH 7.5, 37°C)
Variants: F338A (mutant displays reduced susceptibility to non-nucleoside inhibitors, while maintaining comparable affinity for nucleoside inhibitors to the wild-type enzyme); H107A (mutant displays reduced susceptibility to non-nucleoside inhibitors, while maintaining comparable affinity for nucleoside inhibitors to the wild-type enzyme); K341A (mutant displays reduced susceptibility to non-nucleoside inhibitors, while maintaining comparable affinity for nucleoside inhibitors to the wild-type enzyme); Q74A (mutant displays reduced susceptibility to non-nucleoside inhibitors, while maintaining comparable affinity for nucleoside inhibitors to the wild-type enzyme); Q74A/F338A (mutant displays reduced susceptibility to non-nucleoside inhibitors, while maintaining comparable affinity for nucleoside inhibitors to the wild-type enzyme); Q78A (mutant displays reduced susceptibility to non-nucleoside inhibitors, while maintaining comparable affinity for nucleoside inhibitors to the wild-type enzyme)
Cloning: expression in Escherichia coli
Names used: ADK

Malnuit, V.; Slavetinska, L.P.; Naus, P.; Dzubak, P.; Hajduch, M.; Stolarikova, J.; Snasel, J.; Pichova, I.; Hocek, M. 2-substituted 6-(het)aryl-7-deazapurine ribonucleosides: synthesis, inhibition of adenosine kinases, and antimycobacterial activity (2015), ChemMedChem, 10, 1079-1093.
Organisms: Mycobacterium tuberculosis, Mycobacterium tuberculosis My 331/88
Inhibitors (-): 2-fluoro-4-(benzofuran-2-yl)-7-(beta-d-ribofuranosyl)-7H-pyrrolo-[2,3-d]pyrimidine (potent and selective inhibition, moderate effect against whole cells. MIC value 62.5 microM) [Mycobacterium tuberculosis]
IC50: 0.0000012 mM for 2-fluoro-4-(benzofuran-2-yl)-7-(beta-d-ribofuranosyl)-7H-pyrrolo-[2,3-d]pyrimidine (pH not specified in the publication, temperature not specified in the publication) [Mycobacterium tuberculosis]

Naguib, F.N.; Rais, R.H.; Al Safarjalani, O.N.; el Kouni, M.H. Kinetic mechanism of Toxoplasma gondii adenosine kinase and the highly efficient utilization of adenosine (2015), Comp. Biochem. Physiol. B, 188, 63-69.
Organisms: Toxoplasma gondii
Protein: AK (Q9TVW2)
Substrates and products: ADP + adenosine -> 2 AMP (47.7% conversion); ATP + adenosine -> ADP + AMP (96.2% conversion); dADP + adenosine -> dAMP + AMP (28.5% conversion); GDP + adenosine -> GMP + AMP (21.1% conversion); hybrid random bi-uni ping-pong uni-bi mechanism, with substrate-enzyme-cosubstrate complex formation, binding pattern indicates that binding of the substrate interferes with the binding of the cosubstrate and vice versa. For every ATP consumed, the enzyme generates three AMPs; UDP + adenosine -> UMP + AMP (5.9% conversion)
Inhibitors (-): adenosine (substrate inhibition, presence of ATP relieves substrate inhibition by adenosine); ADP (noncompetitive with adenosine, ADP and ATP show additive effects); AMP (competitive with ATP, noncompetitive with adenosine); ATP (noncompetitive with adenosine, ADP and ATP show additive effects)
KM: 0.002 mM for adenosine (pH 7.4, 37°C); 0.05 mM for ATP (pH 7.4, 37°C)

Mori, K.; Hiraoka, O.; Ikeda, M.; Ariumi, Y.; Hiramoto, A.; Wataya, Y.; Kato, N. Adenosine kinase is a key determinant for the anti-HCV activity of ribavirin (2013), Hepatology, 58, 1236-1244.
Organisms: Homo sapiens
Protein: ADK (P55263)
Function: physiological function (the expression of adenosine kinase in ribavirin-sensitive Orl-8 cells is significantly higher than that in ribavirin-resistant Or-6 cells harboring hepatitis C virus RNA. Ectopic adenosine kinase expression in Or-6 cells converts them from an ribavirin-resistant to an ribavirin-sensitive phenotype, and inhibition of adenosine kinase abolishes the activity of ribavirin. The differential adenosine kinase expression between is not the result of genetic polymorphisms in the adeosine kinase gene promoter region and is not mediated by a microRNA control mechanism. The 5' untranslated region of adenosine kinase messenger RNA in Orl-8 cells is longer than that in OR6 cells, and only a long 5' UTR possesses internal ribosome entry site activity)
Source tissue: hepatocyte; Or-6 cell (HuH-7-derived cell, with ribavirin-resistant phenotype); Orl-8 cell (Li23-derived cell line, with ribavirin-sensitive phenotype); PH5CH-8 cell

Li, J.; Jia, B.; Liang, X.; Liu, J.; Wang, Y.; Liang, X.; Yan, H.; Wang, Y.; Zhang, S. An adenosine kinase in apoplastic location is involved in Magnaporthe oryzae cold acclimation (2014), J. Basic Microbiol., 54, 269-277.
Organisms: Pyricularia oryzae, Pyricularia oryzae ATCC MYA-4617
Protein: MGG_06270 (G4N8F5) [Pyricularia oryzae, Pyricularia oryzae ATCC MYA-4617]
Function: physiological function (adenosine kinase shows anti-freezing activity when expressed in yeast) [Pyricularia oryzae]
Expression: up-regulated (during the cold treatment, expression level is increased after 12 h and reaches a maximum after 24 h (to threefold that in the untreated sample). The expression level decreases at 36 h, but is still twofold higher than that in the untreated sample) [Pyricularia oryzae]
Localisation: apoplast [Pyricularia oryzae]
Names used: MGG_06270 [Pyricularia oryzae]

Snasel, J.; Naus, P.; Dostal, J.; Hnizda, A.; Fanfrlik, J.; Brynda, J.; Bourderioux, A.; Dusek, M.; Dvorakova, H.; Stolarikova, J.; Zabranska, H.; Pohl, R.; Konecny, P.; Dzubak, P.; Votruba, I.; Hajduch, M.; Rezacova, P.; Veverka, V.; Hocek, M.; Pichova, I. Structural basis for inhibition of mycobacterial and human adenosine kinase by 7-substituted 7-(het)aryl-7-deazaadenine ribonucleosides (2014), J. Med. Chem., 57, 8268-8279.
Organisms: Homo sapiens, Mycobacterium tuberculosis, Mycobacterium tuberculosis H37Rv
Protein: ADK (P55263) [Homo sapiens]; adoK (P9WID5) [Mycobacterium tuberculosis, Mycobacterium tuberculosis H37Rv]
Inhibitors (-): 7-(2-naphthyl)-7-deazaadenine (most active compound against Mycobacterium tuberculosis strain My331/88 and drug-resistant strain Praha 131 in vitro, MIC is 2 or 4 microM, respectively, cytotoxic to human cells) [Homo sapiens, Mycobacterium tuberculosis]; 7-(3-dibenzo[b,d]furanyl)-7-deazaadenine (submicromolar Mycobacterium tuberculosis-specific inhibitor, and active against Mycobacterium tuberculosis strains with a MIC of 4 microM) [Mycobacterium tuberculosis]; synthesis of 7-(het)aryl-7-deazaadenine ribonucleosides bearing small and bulky substituents in position 7. Compounds bearing smaller substituents inhibit both human and Mycobacterium tuberculosis ADK and are cytotoxic, whereas several bulky derivatives are specific inhibitors of the Mycobacterium tuberculosis enzyme and are not cytotoxic [Homo sapiens, Mycobacterium tuberculosis]
IC50: 0.0006 mM for 7-(3-dibenzo[b,d]furanyl)-7-deazaadenine (pH 8.0, 37°C) [Mycobacterium tuberculosis]; 0.005 mM for 7-(2-naphthyl)-7-deazaadenine (above 5 micoM, pH 8.0, 37°C) [Homo sapiens]; 0.0053 mM for 7-(2-naphthyl)-7-deazaadenine (pH 8.0, 37°C) [Mycobacterium tuberculosis]
Crystal structure: structures of complexes of Mycobacterium tuberculosis and human ADKs with 7-ethynyl-7-deazaadenosine show differences in inhibitor interactions in the adenosine binding sites. Inhibitors are readily accommodated into the ATP and adenosine binding sites of Mycobacterium tuberculosis ADK, whereas they bind preferentially into the adenosine site of human ADK [Mycobacterium tuberculosis, Homo sapiens]
Names used: AdoK [Mycobacterium tuberculosis]

Luan, G.; Gao, Q.; Guan, Y.; Zhai, F.; Zhou, J.; Liu, C.; Chen, Y.; Yao, K.; Qi, X.; Li, T. Upregulation of adenosine kinase in Rasmussen encephalitis (2013), J. Neuropathol. Exp. Neurol., 72, 1000-1008.
Organisms: Homo sapiens
Source tissue: brain (surgically resected human epileptic cortical specimens from Rasmussen encephalitis patients)
Application: medicine (upregulation of adenosine kinase is a common pathologic hallmark of Rasmussen encephalitis. Focal astrogliosis and marked expression of adenosine kinase are observed in the lesions of Rasmussen encephalitis. Significantly greater adenosine kinase expression in Rasmussen encephalitis versus controls and greater enzymatic activity for adenosine kinase are found)

Perlikova, P.; Konecny, P.; Naus, P.; Snasel, J.; Votruba, I.; Dzubak, P.; Pichova, I.; Hajduch, M.; Hocek, M. 6-Alkyl-, 6-aryl- or 6-hetaryl-7-deazapurine ribonucleosides as inhibitors of human or MTB adenosine kinase and potential antimycobacterial agents (2013), MedChemComm, 4, 1497-1500.
Organisms: Mycobacterium tuberculosis
Inhibitors (-): (2R,3S,4R,5R)-2-(hydroxymethyl)-5-(4-methyl-7H-pyrrolo[2,3-d]pyrimidin-7-yl)tetrahydrofuran-3,4-diol (compound displays very significant antimycobacterial activity, IC50 value 0.3 microM, but shows the highest cytotoxicity of the compounds tested. Compound only weakly inhibits in vitro adenosine kinase); (2R,3S,4R,5R)-2-(hydroxymethyl)-5-[4-(1H-imidazol-4-yl)-7H-pyrrolo[2,3-d]pyrimidin-7-yl]tetrahydrofuran-3,4-diol (compound exhibits moderate antimycobacterial activity, IC50 value 15.6 microM, accompanied by preferentialinhibition of adenosine kinase and low cytotoxicity); [(2R,3S,4R,5R)-3,4-dihydroxy-5-(4-phenyl-7H-pyrrolo[2,3-d]pyrimidin-7-yl)tetrahydrofuran-2-yl]methyl octadecyl hydrogen phosphate (octadecylphosphate prodrug designed as lipophilic derivatives with increased penetration through the mycobacterial cell wall, no antimycobacterial activity)
IC50: 0.0088 mM for (2R,3S,4R,5R)-2-(hydroxymethyl)-5-(4-methyl-7H-pyrrolo[2,3-d]pyrimidin-7-yl)tetrahydrofuran-3,4-diol (pH not specified in the publication, temperature not specified in the publication); 0.78 mM for (2R,3S,4R,5R)-2-(hydroxymethyl)-5-[4-(1H-imidazol-4-yl)-7H-pyrrolo[2,3-d]pyrimidin-7-yl]tetrahydrofuran-3,4-diol (pH not specified in the publication, temperature not specified in the publication)

Li, Y.; Wang, Y.; Song, K.; Liu, L.; Cai, R.; Tao, G.; Zhao, P.; Zhou, H.; He, H. A rapid and sensitive colorimetric assay for the determination of adenosine kinase activity (2018), Biochem. Biophys. Res. Commun., 502, 250-254 .
Organisms: Bombyx mori
Protein: Q2F635
Natural substrates and products: ATP + adenosine -> ADP + AMP
KM: 0.022 mM for adenosine (pH 8.0, 30°C)
Cloning: expression in Escherichia coli
Application: diagnostics (a rapid and sensitive colorimetric assay for the determination of adenosine kinase activity is developed)
Names used: ADK